Dimethylallyl diphosphate biosynthesis in Nitrosomonas europaea (strain ATCC 19718 / CIP 103999 / KCTC 2705 / NBRC 14298)

Class: Isoprenoid biosynthesis

Sub-pathway: dimethylallyl diphosphate from (2E)-4-hydroxy-3-methylbutenyl diphosphate
Step 1 of 1: 4-hydroxy-3-methylbut-2-enyl diphosphate reductase, gene ispH (NE0649), UniProt Q82WM1, EC 1.17.7.4
  isopentenyl diphosphate + 2 oxidized [2Fe-2S]-[ferredoxin] + H2O = (2E)-4-hydroxy-3-methylbut-2-enyl diphosphate + 2 reduced [2Fe-2S]-[ferredoxin] + 2 H(+) [RHEA:24488]
  dimethylallyl diphosphate + 2 oxidized [2Fe-2S]-[ferredoxin] + H2O = (2E)-4-hydroxy-3-methylbut-2-enyl diphosphate + 2 reduced [2Fe-2S]-[ferredoxin] + 2 H(+) [RHEA:24825]
  Cofactors: [4Fe-4S] cluster
  Function: Catalyzes the conversion of 1-hydroxy-2-methyl-2-(E)-butenyl 4-diphosphate (HMBPP) into a mixture of isopentenyl diphosphate (IPP) and dimethylallyl diphosphate (DMAPP). Acts in the terminal step of the DOXP/MEP pathway for isoprenoid precursor biosynthesis.
  Evidence for the pathway: by sequence model
